MNXR191748: laccase

Reaction: 2 gossypol-6,6'-dimethyl ether (MNXM1106974) + 2 H2O (WATER) = O2 (MNXM735438) + 4 2,8-Dihydroxy-4-isopropyl-3-methoxy-6-methyl-1-naphthaldehyde (MNXM8699)
Mass and charge balanced.
Compounds:
- gossypol-6,6'-dimethyl ether (MNXM1106974; metacycM:CPD-9527), C32H34O8, charge 0, SMILES COC1=C(C(C)C)C2=CC(C)=C(C3=C(C)C=C4C(=C3O)C(C=O)=C(O)C(OC)=C4C(C)C)C(O)=C2C(C=O)=C1O
- H2O (WATER; mnx:WATER), H2O, charge 0, SMILES [H]O[H]
- O2 (MNXM735438; chebi:15379), O2, charge 0, SMILES O=O
- 2,8-Dihydroxy-4-isopropyl-3-methoxy-6-methyl-1-naphthaldehyde (MNXM8699; chebi:188638), C16H18O4, charge 0, SMILES COC1=C(O)C(C=O)=C2C(O)=CC(C)=CC2=C1C(C)C
EC numbers: 1.10.3.2 (laccase)

The same reaction in each source database:
- MetaCyc RXN-9051: 4 hemigossypol-6-methyl ether + dioxygen => 2 gossypol-6,6'-dimethyl ether + 2 H2O
